TMEM67
Organism: Homo sapiens

Complexes listed under this subunit:
TMEM67 x2 [PDB; PDB:7fh1]
MKS1-TMEM67 complex: TMEM67, MKS1 [CORUM; PMID 17185389]